Pathway: L-valine biosynthesis
Organism: Campylobacter hominis (strain ATCC BAA-381 / DSM 21671 / CCUG 45161 / LMG 19568 / NCTC 13146 / CH001A)

Class: Amino-acid biosynthesis

Sub-pathway: L-valine from pyruvate
Step 2 of 4: Ketol-acid reductoisomerase (NADP(+)), gene ilvC (CHAB381_0374), UniProt A7I0D4, EC 1.1.1.86
  (2R)-2,3-dihydroxy-3-methylbutanoate + NADP(+) = (2S)-2-acetolactate + NADPH + H(+) [RHEA:22068]
  (2R,3R)-2,3-dihydroxy-3-methylpentanoate + NADP(+) = (S)-2-ethyl-2-hydroxy-3-oxobutanoate + NADPH + H(+) [RHEA:13493]
  Cofactors: Mg(2+)
  Evidence for the pathway: by sequence model
Step 3 of 4: Dihydroxy-acid dehydratase, gene ilvD (CHAB381_1769), UniProt A7I439, EC 4.2.1.9
  (2R)-2,3-dihydroxy-3-methylbutanoate => 3-methyl-2-oxobutanoate + H2O [RHEA:24809]
  (2R,3R)-2,3-dihydroxy-3-methylpentanoate => (S)-3-methyl-2-oxopentanoate + H2O [RHEA:27694]
  Cofactors: [2Fe-2S] cluster, Mg(2+)
  Function: Functions in the biosynthesis of branched-chain amino acids. Catalyzes the dehydration of (2R,3R)-2,3-dihydroxy-3-methylpentanoate (2,3-dihydroxy-3-methylvalerate) into 2-oxo-3-methylpentanoate (2-oxo-3-methylvalerate) and of (2R)-2,3-dihydroxy-3-methylbutanoate (2,3-dihydroxyisovalerate) into 2-oxo-3-methylbutanoate (2-oxoisovalerate), the penultimate precursor to L-isoleucine and L-valine, respectively.
  Evidence for the pathway: by sequence model
